Histidine Biosynthesis in Thermotoga maritima MSB8
Subsystem of iLJ478, a genome-scale metabolic model of Thermotoga maritima MSB8. It holds 9 reactions and 10 genes.

- ATP + 5-Phospho-alpha-D-ribose 1-diphosphate <=> Diphosphate + 1-(5-Phosphoribosyl)-ATP in the cytosol. ATP phosphoribosyltransferase (EC 2.4.2.17), encoded by hisG and TM1043.
- H2O + 1-(5-Phosphoribosyl)-ATP => H+ + Diphosphate + 1-(5-Phosphoribosyl)-AMP in the cytosol. Phosphoribosyl-ATP pyrophosphatase (EC 3.6.1.31), encoded by TM1035.
- H2O + 1-(5-Phosphoribosyl)-AMP => 1-(5-Phosphoribosyl)-5-[(5-phosphoribosylamino)methylideneamino]imidazole-4-carboxamide in the cytosol. Phosphoribosyl-AMP cyclohydrolase (EC 3.5.4.19), encoded by TM1035.
- 1-(5-Phosphoribosyl)-5-[(5-phosphoribosylamino)methylideneamino]imidazole-4-carboxamide => 5-[(5-phospho-1-deoxyribulos-1-ylamino)methylideneamino]-1-(5-phosphoribosyl)imidazole-4-carboxamide in the cytosol. 1-(5-phosphoribosyl)-5-[(5-phosphoribosylamino)methylideneamino)imidazole-4-carboxamide isomerase (EC 5.3.1.16), encoded by TM1037.
- L-Glutamine + 5-[(5-phospho-1-deoxyribulos-1-ylamino)methylideneamino]-1-(5-phosphoribosyl)imidazole-4-carboxamide => 5-Amino-1-(5-Phospho-D-ribosyl)imidazole-4-carboxamide + D-erythro-1-(Imidazol-4-yl)glycerol 3-phosphate + L-Glutamate + H+ in the cytosol. Imidazole-glycerol-3-phosphate synthase (EC 4.1.3.-, 2.4.2.-), encoded by TM1036 and hisH.
- D-erythro-1-(Imidazol-4-yl)glycerol 3-phosphate => H2O + 3-(Imidazol-4-yl)-2-oxopropyl phosphate in the cytosol. Imidazoleglycerol-phosphate dehydratase (EC 4.2.1.19), encoded by TM1039.
- L-Glutamate + 3-(Imidazol-4-yl)-2-oxopropyl phosphate <=> 2-Oxoglutarate + L-Histidinol phosphate in the cytosol. Histidinol-phosphate transaminase (EC 2.6.1.9), encoded by TM1040.
- H2O + L-Histidinol phosphate => L-Histidinol + Phosphate in the cytosol. Histidinol-phosphatase (EC 3.1.3.15), encoded by TM0804.
- H2O + L-Histidinol + 2 NAD+ => 3 H+ + L-Histidine + 2 NADH in the cytosol. Histidinol dehydrogenase (EC 1.1.1.23), encoded by hisD.

Genes: hisG, TM1043, hisD, TM0804, TM1040, TM1039, TM1036, hisH, TM1035, TM1037